Drug: Talmapimod (USAN/INN)
KEGG drug D09386

## Properties
* Formula: C27H30ClFN4O3
* Exact mass: 512.1990
* Mol weight: 513.00

## Efficacy
* Immunomodulator, Mitogen-activated protein kinase inhibitor

## Targets
* P38alpha (MAPK14)

## Pathways of the targets
* MAPK signaling pathway (hsa04010)
* VEGF signaling pathway (hsa04370)
* Osteoclast differentiation (hsa04380)

## Classification
* Target-based classification of drugs > Protein kinases > Serine/threonine kinases > CMGC group > P38alpha (MAPK14)

## Cross-references
* CAS: 309913-83-5
* PubChem: 96026066
* ChEBI: 90683
* PDB-CCD: 469[PDBj]
* LigandBox: D09386
